Treating Pancreatic Ductal Adenocarcinoma: The Targeted Revolution is Here
Treating Pancreatic Ductal Adenocarcinoma: The Targeted Revolution is Here. Michael S. May, et al. Drugs. 2026 Feb 23;86(4). PMC13005833, F2

RAS-MAP kinase signaling pathway (created in BioRender)
